Organism: Macrococcoides caseolyticum (strain JCSC5402) (Macrococcus caseolyticus)

Sub-pathway: D-glyceraldehyde 3-phosphate and glycerone phosphate from D-glucose
Step 3 of 4: ATP-dependent 6-phosphofructokinase, gene pfkA (MCCL_1365), UniProt B9E7A4, EC 2.7.1.11
  beta-D-fructose 6-phosphate + ATP = beta-D-fructose 1,6-bisphosphate + ADP + H(+) [RHEA:16109]
  Cofactors: Mg(2+)
  Regulation: Allosterically activated by ADP and other diphosphonucleosides, and allosterically inhibited by phosphoenolpyruvate.
  Location: Cytoplasm
  Function: Catalyzes the phosphorylation of D-fructose 6-phosphate to fructose 1,6-bisphosphate by ATP, the first committing step of glycolysis.
  Evidence for the pathway: by sequence model

Sub-pathway: pyruvate from D-glyceraldehyde 3-phosphate
Step 2 of 5: Phosphoglycerate kinase, gene pgk (MCCL_0522), UniProt B9EAG8, EC 2.7.2.3
  (2R)-3-phosphoglycerate + ATP = (2R)-3-phospho-glyceroyl phosphate + ADP [RHEA:14801]
  Location: Cytoplasm
  Evidence for the pathway: by sequence model
Step 4 of 5: Enolase, gene eno (MCCL_0525), UniProt B9EAH1, EC 4.2.1.11
  (2R)-2-phosphoglycerate = phosphoenolpyruvate + H2O [RHEA:10164]
  Cofactors: Mg(2+)
  Location: Cytoplasm. Secreted. Cell surface
  Function: Catalyzes the reversible conversion of 2-phosphoglycerate (2-PG) into phosphoenolpyruvate (PEP). It is essential for the degradation of carbohydrates via glycolysis.
  Evidence for the pathway: by sequence model

Pathway: glycolysis (carbohydrate degradation) in Macrococcoides caseolyticum (strain JCSC5402) (Macrococcus caseolyticus).
